Agtr2 (MGI:MGI:87966)
Organism: Mus musculus
Type: Gene Ontology causal activity model

Annotated activities:
- Agtr2 has angiotensin type II receptor activity [physical interaction: PMID 9878677]
- Agtr2 has angiotensin type II receptor activity; occurs in pallidum [direct assay: PMID 9878677]
- Agtr2 acts causally upstream of or within inflammatory response [genetic interaction: PMID 19404405]
- Agtr2 acts causally upstream of or within not negative regulation of neuron apoptotic process (occurs in hippocampus) [mutant phenotype: PMID 9310306]
- Agtr2 acts causally upstream of or within angiotensin-mediated vasodilation involved in regulation of systemic arterial blood pressure [mutant phenotype: PMID 10425188]
- Agtr2 acts causally upstream of or within brain renin-angiotensin system [direct assay: PMID 9878677]